MTF1: pathway-derived functional interactions
Reactome functional interaction network. Organism: Homo sapiens.

MTF1 inhibits (-) and is acted on by [activation, inhibition] CARM1, CHD9, CREBBP, HELZ2, MED1, NCOA1, NCOA2, NCOA6, NFYA, NFYB, NFYC, PPARA, RXRA, SMARCD3, SREBF1, SREBF2, TBL1X, TBL1XR1, TGS1.